GPR35 (G protein-coupled receptor 35)
Homo sapiens, PhosphoSitePlus regulatory sites

Protein type: GPCR, family 1; Membrane protein, integral; Membrane protein, multi-pass; Receptor, GPCR
UniProt: Q9HC97

Modified sites with a known effect (2):
- S300 phosphorylation: PSAKAHKsQDSLCVT | function: receptor internalization, induced; molecular association, regulation; intracellular localization | protein binding: ARR3 (induced) | PMID 35101446
- S303 phosphorylation: KAHKSQDsLCVTLA_ | function: receptor internalization, induced; molecular association, regulation; intracellular localization | protein binding: ARR3 (induced) | PMID 35101446
